Tongguanteng injection exerts anti-osteosarcoma effects through the ER stress-associated IRE1/CHOP pathway
Tongguanteng injection exerts anti-osteosarcoma effects through the ER stress-associated IRE1/CHOP pathway. Xiao-Chuan Xue, et al. BMC Complement Med Ther. 2024;24(NA). PMC11568601, F9

TGT inhibits the growth of osteosarcoma through the ER stress-associated IRE1/CHOP pathway

Candidate Homo sapiens genes, from OCR of the figure and alias matching: ATF6, XBP1, PARP1
